Enzymatic Metabolism of Flavonoids by Gut Microbiota and Its Impact on Gastrointestinal Cancer
Enzymatic Metabolism of Flavonoids by Gut Microbiota and Its Impact on Gastrointestinal Cancer. Raghad Khalid AL-Ishaq, et al. Cancers (Basel). 2021 Aug;13(16):3934. PMC8394324, F5

Schematic illustration of the impact of flavonoids on inflammation. The figure illustrates NF-κB complex activation. Red arrows represent the effects of GI cancer on the pathway, while the green arrows for flavonoids effect. Adapted from “NF-κB signaling pathway”, by BioRender.com (accessed on 3 August 2021).

Text mining of the figure suggests these Homo sapiens genes: NFKB1, RELA, SYT1, GORASP1, WNK1, REL, CD40, ARHGEF7, ASCC1, H3P40, TLR1, TLR2, TLR3, TLR4, TLR5, TLR6, TLR7, TLR8, TLR9, TLR10, IKBKG, IKBKB, CHUK
